MNXR153037: Aspartate oxidase

Reaction: FADH2 (MNXM1105762) [side 1] + Iminoaspartate (MNXM1370455) [side 2] + 3 H(+) (MNXM1) [side 2] = FAD (MNXM1364149) [side 1] + L-aspartate (MNXM1364497) [side 2]
Mass and charge balanced. Transport between compartments.
EC numbers: 1.4.3.16 (L-aspartate oxidase)

The same reaction in each source database:
- BiGG ASPOcm (Aspartate oxidase): H+ [cytosol] + Iminoaspartate [cytosol] + Flavin adenine dinucleotide reduced [mitochondrion] = L-Aspartate [cytosol] + Flavin adenine dinucleotide oxidized [mitochondrion]
- BiGG ASPOcm_1 (ASPOcm): Iminoaspartate [cytosol] + Flavin adenine dinucleotide reduced [mitochondrion] = L-Aspartate [cytosol] + Flavin adenine dinucleotide oxidized [mitochondrion]
